Curated chemical-gene interactions, Comparative Toxicogenomics Database
Organism: Mus musculus

Interactions in context:
- [APP protein mutant form co-treated with PSEN1 protein mutant form] results in decreased abundance of the compound (PMID 39172838)
- PF-06840003 inhibits the reaction [[APP protein mutant form co-treated with PSEN1 protein mutant form] results in decreased abundance of the compound] (PMID 39172838)
- ERCC6 gene mutant form results in decreased abundance of the compound (PMID 25440059)
- LEPR affects the abundance of the compound (PMID 20567778)
- [[NR1H4 protein co-treated with Dietary Fats] results in increased susceptibility to caffeic acid phenethyl ester] which results in increased abundance of the compound (PMID 28223344)
- Lithium inhibits the reaction [SLC13A2 protein results in increased uptake of the compound] (PMID 12826022)
- SLC13A2 protein results in increased uptake of the compound (PMID 12826022)
- SLCO1A4 protein affects the abundance of the compound (PMID 21561886)

Effects on cell and tissue processes:
- [Glucose affects carboxylic acid metabolic process] which results in increased abundance of the compound, in Islets of Langerhans (PMID 40638403)
- [decabromodiphenyl ethane affects citrate metabolic process] which results in increased abundance of the compound, in Liver (PMID 35817173)
- [Doxorubicin affects citrate metabolic process] which results in decreased abundance of the compound, in Heart (PMID 36100043)
- Chlorogenic Acid affects the reaction [[sodium arsenate affects metabolic process] which affects the abundance of the compound], in Intestines (PMID 37797956)
- [sodium arsenate affects metabolic process] which affects the abundance of the compound, in Intestines (PMID 37797956)
- [cyanoginosin LR affects regulation of metabolic process] which results in increased abundance of the compound, in Serum (PMID 26984711)
- [aristolochic acid I affects regulation of primary metabolic process] which results in increased abundance of the compound, in Testis (PMID 31009690)
- [bisphenol A affects regulation of primary metabolic process] which results in decreased abundance of the compound, in Serum (PMID 30208560)
- [[bisphenol A co-treated with sodium arsenite] affects regulation of primary metabolic process] which results in decreased abundance of the compound, in Serum (PMID 30208560)
- sodium arsenite promotes the reaction [[bisphenol A affects regulation of primary metabolic process] which results in decreased abundance of the compound], in Serum (PMID 30208560)
- [diosbulbin B results in increased response to chemical] which results in decreased abundance of the compound, in Liver (PMID 32148032)
- [diosbulbin B results in increased response to chemical] which results in decreased abundance of the compound, in Plasma (PMID 32148032)
- [ferrostatin-1 affects response to paracetamol] which results in increased abundance of the compound, in Hepatocytes, Cell Line, Tumor (PMID 34401974)
- [[Pyridostigmine Bromide co-treated with Permethrin] affects tricarboxylic acid cycle] which results in decreased abundance of the compound, in Brain (PMID 27984134)
- celastrol inhibits the reaction [[Dietary Fats affects tricarboxylic acid metabolic process] which results in decreased abundance of the compound], in Quadriceps Muscle (PMID 35679966)
- [Dietary Fats affects tricarboxylic acid metabolic process] which results in decreased abundance of the compound, in Quadriceps Muscle (PMID 35679966)

Compound: Citric Acid (MeSH D019343)
